Latest Insights on the Diagnostic Approaches and Treatment Strategies of COVID-19
Latest Insights on the Diagnostic Approaches and Treatment Strategies of COVID-19. Sarah S. Hassanein, et al. Intervirology. 2022 Mar 4 ;65(4):167-180. PMC9148896, F2

Schematic representation of SARS-CoV-2 life cycle and the treatment strategies for COVID-19 pandemic. An infected person with COVID-19 can infect another person through their respiratory droplets, sneezing, and coughing. The SARS-CoV-2 life cycle includes (1) binding of SARS-CoV-2 spike protein with ACE2 receptor on the host cell's surface with the aid of the host protease enzyme TMPRSS2; (2) virus entry by fusion with the plasma membrane or by endocytosis mediated by endosome formation; (3) translation of the viral machinery of replication at cytoplasmic membranes; (4, 5) genomic and sub-genomic mRNA transcription through coordinated processes of continuous/discontinuous RNA synthesis determined by the viral replicase and mediated by viral proteases (e.g., 3CLpro and PLpro) and RdRP; (6) translation of structural and nonstructural proteins by viral-encoded enzymes and host cell machinery; (7) virions components are assembled at the ERGIC and obtain their membrane envelope; and (8) viruses are directed through the host secretory pathway and released by budding from the plasma membrane. The treatment options for COVID-19 include (a) viral entry and membrane fusion inhibitors (e.g., umifenovir, camostat mesylate, ACEi, ARBs, rhACE2, hydroxychloroquine); (b) protease inhibitors (e.g., LPV/r, darunavir/cobicistat, and disulfiram); (c) RdRp inhibitors (e.g., RDV, favipiravir, and ribavirin); and (d) immunomodulatory agents (e.g., tocilizumab and sarilumab, anakinra, nitazoxanide, thalidomide, and corticosteroid). Blue arrows for the subsequent step and a red “T” sign for inhibition. ERGIC, endoplasmic reticulum/Golgi intermediate compartment.

Possible Homo sapiens genes, matched automatically to the figure's text: ACE2, HFM1, PPP1CA, ERVK-8, ERVK-10, ERVK-9, ERVK-21, ERVK-18, ERVK-25, ERVK-24, ERVK-19
